Regulog: Leu_leader - Pasteurellales
Species: Pasteurellales
Database: RegPrecise 3
Biological process: Branched-chain amino acid biosynthesis
Regulator family: RF00512
Regulator type: RNA regulatory element
Genomes: Haemophilus influenzae Rd KW20 (4 genes); Mannheimia succiniciproducens MBEL55E (5 genes); Pasteurella multocida subsp. multocida str. Pm70 (2 genes); Aggregatibacter aphrophilus NJ8700 (4 genes)

Regulated gene orthologs, most conserved first:
- leuA (2-isopropylmalate synthase (EC 2.3.3.13)): 4 of 4 genomes (HI0986, MS0599, PM1962, NT05HA_1564)
- leuB (3-isopropylmalate dehydrogenase (EC 1.1.1.85)): 4 of 4 genomes (HI0987, MS0598, PM1961, NT05HA_1565)
- leuC (3-isopropylmalate dehydratase large subunit (EC 4.2.1.33)): 3 of 4 genomes (HI0988, MS0596, NT05HA_1566)
- leuD (3-isopropylmalate dehydratase small subunit (EC 4.2.1.33)): 3 of 4 genomes (HI0989, MS0595, NT05HA_1567)
- gloA (Possible glyoxylase family protein (Lactoylglutathione lyase) (EC 4.4.1.5)): 1 of 4 genomes (MS0597)
